A glycan

## Properties
  Mass: 504.4
  Composition: (Gal)2 (Glc)1

Name of this glycan: (Gal)2 (Glc)1
KEGG glycan G03416

## Cross-references
  CCSD
  :
  4647
  4770
  4775
  4779
  9619
  9629
  10093
  10183
  10184
  10765
  10766
  10767
  10769
  10770
  10790
  10791
  11274
  13367
  15147
  15857
  15921
  16261
  16395
  16859
  17210
  17489
  18226
  18262
  18585
  18668
  19233
  19454
  19647
  20788
  22236
  22238
  22429
  22815
  23149
  23424
  23429
  23733
  25893
  27532
  28133
  30300
  31087
  31942
  31943
  31987
  34501
  34502
  35964
  37592
  47834
  48439
  48518
  49322
  50255
  GlyTouCan:
  G06000DZ
  JCGGDB:
  JCGG-STR010188
